N-(5Z,8Z,11Z,14Z-eicosatetraenoyl)-1,2-di-(9Z-octadecenoyl)-sn-glycero-3-phosphoethanolamine (cpd41388) in ModelSEED biochemistry

formula C61H107NO9P, charge -1; SMILES CCCCC/C=C\C/C=C\C/C=C\C/C=C\CCCC(=O)NCCOP(=O)([O-])OC[C@@H](COC(=O)CCCCCCC/C=C\CCCCCCCC)OC(=O)CCCCCCC/C=C\CCCCCCCC; InChIKey WDNUSSOPDWPIPF-ANDZTLMQSA-M

Synonyms: (2R)-2,3-bis{[(9Z)-octadec-9-enoyl]oxy}propyl 2-{[(5Z,8Z,11Z,14Z)-icosa-5,8,11,14-tetraenoyl]amino}ethyl phosphate; N-[(5Z,8Z,11Z,14Z)-icosatetraenoyl]-1,2-di-(9Z-octadecenoyl)-sn-glycero-3-phosphoethanolamine(1-)

ChEBI 85277

Formed in:
- 1,2-(9Z-octadecenoyl)-sn-glycero-3-phosphoethanolamine + 1-hexadecanoyl-2-(5Z,8Z,11Z,14Z-eicosatetraenoyl)-sn-glycero-3-phosphocholine <=> H+ + 1-Palmitoylglycerophosphocholine + N-(5Z,8Z,11Z,14Z-eicosatetraenoyl)-1,2-di-(9Z-octadecenoyl)-sn-glycero-3-phosphoethanolamine (rxn52093)
- 1,2-(9Z-octadecenoyl)-sn-glycero-3-phosphoethanolamine + 1,2-di-(5Z,8Z,11Z,14Z-eicosatetraenoyl)-sn-glycero-3-phosphocholine <=> H+ + 2-(5Z,8Z,11Z,14Z)-eicosatetraenoyl-sn-glycero-3-phosphocholine + N-(5Z,8Z,11Z,14Z-eicosatetraenoyl)-1,2-di-(9Z-octadecenoyl)-sn-glycero-3-phosphoethanolamine (rxn53856)
Consumed in:
- H2O + N-(5Z,8Z,11Z,14Z-eicosatetraenoyl)-1,2-di-(9Z-octadecenoyl)-sn-glycero-3-phosphoethanolamine <=> H+ + Anandamide + 1,2-(9Z-octadecenoyl)-sn-glycero-3-phosphate (rxn52104)